Caption: MAPK pathway. Abbreviations: GPCR, G protein coupled receptors; GTPase, guanosine triphosphatases. MAPK are a family of serine–threonine protein kinases widely conserved among eukaryotes and are involved in many cellular programs such as cell proliferation, cell differentiation, cell movement, and cell death. MAPK signaling cascades are organized hierarchically into three-tiered modules. MAPKs (Erk) are phosphorylated and activated by MAPK-kinases (MAPKKs), (MEK1/2), which in turn are phosphorylated and activated by MAPKK-kinases (MAPKKKs), (Raf). The MAPKKKs are in turn activated by interaction with the family of small GTPases and/or other protein kinases (Ras, Rap1), connecting the MAPK module to cell surface receptors or external stimuli. An activated Erk dimer can regulate targets in the cytosol and also translocate to the nucleus where it phosphorylates a variety of transcription factors regulating gene expression.
Paper: Mechanisms of Acquired Androgen Independence during Arsenic-Induced Malignant Transformation of Human Prostate Epithelial Cells. Lamia Benbrahim-Tallaa, et al. Environ Health Perspect. 2007 Feb;115(2):243-247. PMC1817693, Figure 4
Pathway figure: MAPK pathway
